Candidate Homo sapiens genes, from OCR of the figure and alias matching: CYP4A11, CYP4F2, CYP4X1, CYP4Z1, LOX

Caption: The MAPK pathway has been invoked in phospholipase A2 activity that could release arachidonic acid, perhaps in concert with VEGF, and thereby amplify 20-HETE formation (). Other critical elements of CYP4:20-HETE cancer signaling include activation of PI3K/Akt (), as well as roles for HIF-1α and reactive oxygen species (ROS) (). Very recently, Zeldin and coworkers generated a CYP4F2 transgenic mouse with selective endothelial cell expression (). Endothelial cells from transgenic animals exhibited twofold increases in levels of 20-HETE, increased growth and tube formation with upregulation of VEGF and the prooxidant enzyme NADPH oxidase, further underlining the importance of the MAPK pathway and ROS in cellular proliferation. attempts to capture essential elements of the complex signaling pathways of CYP4:20-HETE in cancer progression. More detailed mechanistic proposals can be found in two excellent recent reviews (; )
Paper: Cytochrome P450 ω-Hydroxylases in Inflammation and Cancer. Amanda L. Johnson, et al. Adv Pharmacol. ;74:223-262. PMC4667791, F5
Pathway figure: MAPK pathway has been invoked in phospholipase A2 activity that could release arachidonic acid, perhaps in concert with VEGF, and thereby amplify 20-HETE formation ()
